WE GATHER TOGETHER: INSULATORS AND GENOME ORGANIZATION
WE GATHER TOGETHER: INSULATORS AND GENOME ORGANIZATION. Julie A. Wallace, et al. Curr Opin Genet Dev. ;17(5):400-407. PMC2215060, F1a

A. Action of CTCF at the mouse Igf2/H19 locus. On the maternally transmitted allele, CTCF binds to sites in the imprinted control region (ICR) and prevents downstream enhancers from activating Igf2 expression. The ICR of the paternal allele is methylated, CTCF does not bind, and the enhancer is no longer blocked [–].B. Loop formation stabilized by proteins and RNA bound to gypsy sites in Drosophila [] (Figure taken from []; see [] for review of a more complete version of this complex). For clarity, one set of interactions, leading to the formation of a single loop, is shown. Clusters of such sites form insulator bodies in vivo. (a) The proteins recruited to the site include the DNA-binding protein Su(Hw), CP190, and Mod(mdg4)2.2, as well as Topors, a ubiquitin ligase, which associates with the nuclear lamina and the insulator complex and is required for insulator function. (b,c) Loop formation and insulator activity also involve RNA and are dependent on members of the RNAi processing pathway. (d) Loop formation is interfered with by the RNA-binding protein, Rm62. The protein CP190 is additionally involved in insulator function at sites that do not contain Su(Hw).C. Contacts between distant CTCF-binding sites (red circles), which are also nuclease hypersensitive sites (HS), in embryonic day 12.5 mouse erythroid progenitor cells [,]. HS-62 is ~ 62kb upstream, and HS5 ~ 30kb upstream, of the globin gene Ey. 3′HS1 is downstream of the globin gene array. Other hypersensitive sites (yellow) mark locus control regions; not all such sites are shown. The globin genes (blue squares) are not expressed in these cells. Mutating the CTCF site at 3′HS1 destroys the interactions between it and the other two CTCF sites. At a later stage of erythroid development additional contacts are made between locus control region and other regulatory sites to form the ACH; this structure is independent of CTCF binding [].D. Loop domain models for the action of the ICR at the mouse Igf2/H19 locus, showing contacts involving the ICR, detected by 3C and other methods, that differ on the maternal and paternal alleles [,]. It is proposed that the conformation of the paternal allele allows contacts between Igf2 promoters and the enhancer that are blocked on the maternal allele. (a,b) The ICR on the maternal allele (a) makes contact with an imprinted site (DMR1) located upstream of the Igf2 promoters. On the paternal allele (b) the ICR contacts another such site, DMR2, downstream of Igf2. This should make the Igf2 promoters accessible to the enhancers located downstream of H19. For a more elaborate model based on additional data, see []. (c,d) A second set of 3C experiments [] shows that on the maternal allele (c) one of the downstream enhancers (mesodermal or endodermal specific, depending on cell type) contacts the ICR, effectively inhibiting contact between enhancer and Igf2 promoter. Other interactions, not shown, occur between the ICR and the Igf2 promoter. On the paternal allele (d), with CTCF not bound to the ICR, the enhancer makes contact with the appropriate subset of Igf2 promoters. Differences between the results shown in (a,b) and (c,d) may reflect different choices of anchor and target sites for the 3C analysis, and may not be mutually exclusive. Some of these interactions may be tissue-specific; which interactions are most important for establishing allele-specific expression is not yet clear.

Automatic matches of the figure's words to Homo sapiens gene names (unchecked): H19, CTCF, IGF2, PERCC1, ICAM4-AS1, H1-9P
